NrdR regulon
Paenibacillus sp. JDR-2, RegPrecise 3

Biological process: Deoxyribonucleotide biosynthesis
Effector: Deoxyribonucleotides
Regulator family: NrdR
Regulator locus tag: Pjdr2_1529
Regulog: NrdR - Bacillales
Regulator type: Transcription factor
Regulation mode: repressor
Size: 4 genes in 2 operons
Method: comparative genomics reconstruction; positions are relative to the first gene's start codon

Regulated operons:
- nrdI-nrdE-nrdF. Site: CAACTACATATTGAGT at -139 (score 4.6). Genes: nrdI (Pjdr2_4012): Ribonucleotide reduction protein NrdI; nrdE (Pjdr2_4011): Ribonucleotide reductase of class Ib (aerobic), alpha subunit (EC 1.17.4.1); nrdF (Pjdr2_4010): Ribonucleotide reductase of class Ib (aerobic), beta subunit (EC 1.17.4.1).
- nrdZ. Sites: TACCGATATGTAGTAT at -110 (score 3.8); ACACAATATATGGTGC at -78 (score 5.1). Genes: nrdZ (Pjdr2_3990): Ribonucleotide reductase of class II (coenzyme B12-dependent) (EC 1.17.4.1).
